Tissue factor:Coagulation factor VIIa

Organism: Homo sapiens
Cofactors: Calcium

Reactions catalysed
Coagulation factor X => Coagulation factor Xa

Subunits
Coagulation factor VII (F7, UniProt P08709), EC 3.4.21.21. Initiates the extrinsic pathway of blood coagulation. Serine protease that circulates in the blood in a zymogen form. Factor VII is converted to factor VIIa by factor Xa, factor XIIa, factor IXa, or thrombin by minor proteolysis. In the presence of tissue factor and calcium ions, factor VIIa then converts factor X to factor Xa by limited proteolysis. Factor VIIa will also convert factor IX to factor IXa in the presence of tissue factor and calcium
Tissue factor (F3, UniProt P13726)